TRAPPC9 (Homo sapiens): relations recorded in Comparative Toxicogenomics Database
This database curates links between chemicals and genes. Its gene-to-gene pairs are inferred by rule, often only because both genes are linked to the same chemical, so the cited papers may not show a direct effect.

TRAPPC9 has its expression controlled by INS [PMID 28628672].
TRAPPC9 is affected by 3-isobutyl-1-methyl-7H-xanthine [PMID 28628672]; 3-methylcholanthrene [PMID 22100608]; 4,4'-sulfonyldiphenol [PMID 31601247]; Aflatoxin B2 alpha [PMID 30157460]; Arsenic [PMID 25304211]; CH-223191 [PMID 28655636]; Copper [PMID 31162603]; FR900359 [PMID 37730182]; MeIQx [PMID 22100608]; N-Nitrosopyrrolidine [PMID 32234424]; Nor-9-carboxy-delta9-THC [PMID 30521419]; O-methyleugenol [PMID 32234424]; PhIP [PMID 22100608, 29877212]; aflatoxin B1 [PMID 19770486, 20106945, 21641981, 22100608, 27153756, 30157460 and 1 more]; aristolochic acid A [PMID 33212167]; benzo[a]pyrene [PMID 19770486, 20106945, 21715664, 22100608, 22316170, 26238291 and 3 more]; benzo[a]pyrene diol epoxide I [PMID 26238291]; benzo[e]pyrene [PMID 30157460]; bis(2-chloroethyl) sulfide [PMID 25102026]; bisphenol A [PMID 28628672, 29275510, 31601247, 33221593]; butanal [PMID 26079696]; caffeine [PMID 35688186]; chelator [PMID 31162603]; cisplatin [PMID 22023808, 27594783]; copper(II) sulfate [PMID 19549813].
TRAPPC9 is affected by dexamethasone [PMID 28628672]; dicrotophos [PMID 28302478]; doxorubicin [PMID 29803840]; fulvestrant [PMID 31601247]; gallic acid [PMID 34408198]; indometacin [PMID 28628672]; ivermectin [PMID 32959892]; methapyrilene [PMID 30157460]; methyl methanesulfonate [PMID 22100608]; niclosamide [PMID 36318118]; ozone [PMID 35430440]; paracetamol [PMID 22230336]; potassium chromate [PMID 22714537]; silicon dioxide [PMID 25895662]; sodium arsenite [PMID 29319823, 34032870]; valproic acid [PMID 23179753, 25979313, 29154799].